Cytochrome b-c1 complex subunit 1, mitochondrial (gene UQCRC1, UniProt P31930, HMDBP00987, locus 3p21.3); also called Complex III subunit 1, Core protein I, Ubiquinol-cytochrome-c reductase complex core protein 1

Organism: Homo sapiens
Location: Mitochondrion inner membrane
General function: Involved in catalytic activity
Specific function: This is a component of the ubiquinol-cytochrome c reductase complex (complex III or cytochrome b-c1 complex), which is part of the mitochondrial respiratory chain. This protein may mediate formation of the complex between cytochromes c and c1
Domains: Peptidase_M16 (PF00675), Peptidase_M16_C (PF05193)

Associated metabolites:
QH2; Ubiquinone-1; Ubiquinone-2

Pathways:
Oxidative phosphorylation (map00190)

Gene Ontology:
Function: cation binding; metalloendopeptidase activity; endopeptidase activity; ion binding; metal ion binding; binding; catalytic activity; hydrolase activity; transition metal ion binding; zinc ion binding; peptidase activity; peptidase activity, acting on l-amino acid peptides
Process: proteolysis; macromolecule metabolic process; metabolic process; protein metabolic process

References:
PMID 14702039, PMID 15489334, PMID 8313870, PMID 19608861, PMID 17924679, PMID 15242332, PMID 8407948, PMID 8069229, PMID 7951059, PMID 7981668, PMID 10453733